SBML model, repository LucaSforza/apricopt-sbml2sim: TP53 Regulates Transcription of DNA Repair Genes (part 2 of 2)

Organism: Homo sapiens
Publication: PMID 10984493, PMID 11350971, PMID 15781865, PMID 11971958, PMID 9063748, PMID 11988847, PMID 25712099, PMID 22012619, PMID 24662513, PMID 25429106, PMID 22988298, PMID 23139867, PMID 12771027, PMID 12170774, PMID 20096807, PMID 9858527, PMID 18187580, PMID 26773055
Annotated as: Reactome R-HSA-6796648

Several DNA repair genes contain p53 response elements and their transcription is positively regulated by TP53 (p53). TP53-mediated regulation probably ensures increased protein level of DNA repair genes under genotoxic stress.TP53 directly stimulates transcription of several genes involved in DNA mismatch repair, including MSH2 (Scherer et al. 2000, Warnick et al. 2001), PMS2 and MLH1 (Chen and Sadowski 2005). TP53 also directly stimulates transcription of DDB2, involved in nucleotide excision repair (Tan and Chu 2002), and FANCC, involved in the Fanconi anemia pathway that repairs DNA interstrand crosslinks (Liebetrau et al. 1997). Other p53 targets that can influence DNA repair functions are RRM2B (Kuo et al. 2012), XPC (Fitch et al. 2003), GADD45A (Amundson et al. 2002), CDKN1A (Cazzalini et al. 2010) and PCNA (Xu and Morris 1999). Interestingly, the responsiveness of some of these DNA repair genes to p53 activation has been shown in human cells but not for orthologous mouse genes (Jegga et al. 2008, Tan and Chu 2002). Contrary to the positive modulation of nucleotide excision repair (NER) and mismatch repair (MMR), p53 can negatively modulate base excision repair (BER), by down-regulating the endonuclease APEX1 (APE1), acting in concert with SP1 (Poletto et al. 2016).Expression of several DNA repair genes is under indirect TP53 control, through TP53-mediated stimulation of cyclin K (CCNK) expression (Mori et al. 2002). CCNK is the activating cyclin for CDK12 and CDK13 (Blazek et al. 2013). The complex of CCNK and CDK12 binds and phosphorylates the C-terminal domain of the RNA polymerase II subunit POLR2A, which is necessary for efficient transcription of long DNA repair genes, including BRCA1, ATR, FANCD2, FANCI, ATM, MDC1, CHEK1 and RAD51D. Genes whose transcription is regulated by the complex of CCNK and CDK12 are mainly involved in the repair of DNA double strand breaks and/or the Fanconi anemia pathway (Blazek et al. 2011, Cheng et al. 2012, Bosken et al. 2014, Bartkowiak and Greenleaf 2015, Ekumi et al. 2015).

5. TP53 binds the DDB2 gene: DDB2 Gene [nucleoplasm] + p-S15,S20-TP53 Tetramer [nucleoplasm] => p-S15,S20-TP53 Tetramer:DDB2 Gene [nucleoplasm]
   rate = k_forcat_reaction_6806417 * species_6806606 * species_3222171
   Reactome R-HSA-6806417, PMID 11971958
   TP53 (p53) binds the p53 response element in the 5'UTR-encoding region of the DDB2 gene. The p53 response element is present in the human DDB2 gene, but absent from the mouse Ddb2 gene (Tan and Chu 2002).
6. TP53 and AP-1 stimulate MSH2 expression: MSH2 Gene [nucleoplasm] => MSH2 [nucleoplasm]
   stimulator: AP-1:p-S15,S20-TP53 Tetramer:MSH2 Gene [nucleoplasm]
   rate = species_6806565^10 / (k_activator_modifierspeciesreference_6806394_positiveregulator_6806565^10 + species_6806565^10) * k_forcat_reaction_6806394 * species_6806564
   Reactome R-HSA-6806394, PMID 10984493, PMID 11350971
   TP53 and the AP-1 transcription factor complex cooperatively stimulate transcription of the MSH2 gene, involved in DNA mismatch repair, by binding to adjacent sites in the MSH2 promoter (Scherer et al. 2001). TP53 may stimulate transcription of MSH2 independently of the AP-1 complex when bound to a different p53 response element in the MSH2 promoter (Warnick et al. 2001).
7. TP53 stimulates CCNK expression: CCNK Gene [nucleoplasm] => CCNK [nucleoplasm]
   stimulator: p-S15,S20-TP53 Tetramer:CCNK Gene [nucleoplasm]
   rate = species_6796650^10 / (k_activator_modifierspeciesreference_6796647_positiveregulator_6796650^10 + species_6796650^10) * k_forcat_reaction_6796647 * species_6796652
   Reactome R-HSA-6796647, PMID 11988847
   TP53 (p53) binding to the p53 response element in the first intron of the CCNK (cyclin K) gene stimulates CCNK transcription (Mori et al. 2002).
8. TP53 binds the MLH1 gene: MLH1 Gene [nucleoplasm] + p-S15,S20-TP53 Tetramer [nucleoplasm] => p-S15,S20-TP53 Tetramer:MLH1 Gene [nucleoplasm]
   rate = k_forcat_reaction_6806413 * species_6806585 * species_3222171
   Reactome R-HSA-6806413, PMID 15781865
   TP53 (p53) binds the p53 response element in the first intron of the MLH1 gene (Chen and Sadowski 2005).
9. CCNK binds CDK13: CDK13 [nucleoplasm] + CCNK [nucleoplasm] => CCNK:CDK13 [nucleoplasm]
   rate = k_forcat_reaction_6797100 * species_6797014 * species_6796619
   Reactome R-HSA-6797100, PMID 22012619
   Cyclin K (CCNK) forms a complex with CDK13 (Blazek et al. 2011).
10. TP53 and AP-1 bind the MSH2 promoter: MSH2 Gene [nucleoplasm] + AP-1 [nucleoplasm] + p-S15,S20-TP53 Tetramer [nucleoplasm] => AP-1:p-S15,S20-TP53 Tetramer:MSH2 Gene [nucleoplasm]
   rate = k_forcat_reaction_6806412 * species_6806564 * species_6806560 * species_3222171
   Reactome R-HSA-6806412, PMID 10984493, PMID 11350971
   TP53 (p53) binds to the p53 response element in the promoter of the MSH2 gene. The p53 response element is flanked by two AP-1 sites. The AP-1 transcription factor complex binds the MSH2 promoter cooperatively with TP53 (Scherer et al. 2000). An additional p53 response element in closer proximity to the MSH2 transcription start site has been reported that does not involve a nearby AP-1 binding site (Warnick et al. 2001).
11. TP53 binds the CCNK gene: CCNK Gene [nucleoplasm] + p-S15,S20-TP53 Tetramer [nucleoplasm] => p-S15,S20-TP53 Tetramer:CCNK Gene [nucleoplasm]
   rate = k_forcat_reaction_6796649 * species_6796652 * species_3222171
   Reactome R-HSA-6796649, PMID 11988847
   TP53 (p53) binds p53 response element located in the first intron of the CCNK (cyclin K) gene (Mori et al. 2002).
12. CCNK binds CDK12: CDK12 [nucleoplasm] + CCNK [nucleoplasm] => CCNK:CDK12 [nucleoplasm]
   rate = k_forcat_reaction_6797090 * species_6797012 * species_6796619
   Reactome R-HSA-6797090, PMID 22012619
   Cyclin K (CCNK) forms a complex with CDK12 (Blazek et al. 2011).
13. CCNK:CDK12 binds RNA Pol II at DNA repair genes: Elongation Complex at DNA Repair Genes [nucleoplasm] + CCNK:CDK12 [nucleoplasm] => CCNK:CDK12:Elongation Complex at DNA Repair Genes [nucleoplasm]
   rate = k_forcat_reaction_6797616 * species_6797611 * species_6797095
   Reactome R-HSA-6797616, PMID 22012619, PMID 25712099, PMID 25429106, PMID 25561469
   The complex of CDK12 and CCNK (cyclin K) associates with the RNA polymerase II (RNA Pol II) elongation complex at DNA repair genes encoding long primary transcripts, such as BRCA1, ATR, FANCI, FANCD2, ATM, MDC1, CHEK1, RAD51D and APEX1 (Blazek et al. 2011, Bartkowiak and Greenleaf 2015, Ekumi et al. 2015, Liang et al. 2015).
14. TP53 binds the FANCC gene: FANCC Gene [nucleoplasm] + p-S15,S20-TP53 Tetramer [nucleoplasm] => p-S15,S20-TP53 Tetramer:FANCC Gene [nucleoplasm]
   rate = k_forcat_reaction_6806419 * species_6806593 * species_3222171
   Reactome R-HSA-6806419, PMID 9063748
   TP53 (p53) binds the p53 response element in the promoter of the FANCC (Fanconi anemia group C) gene (Liebetrau et al. 1997).
15. CDK12 stimulates expression of DNA repair genes: DNA repair genes regulated by CDK12 [nucleoplasm] => BRCA1, ATR, FANCD2, FANCI, ATM, MDC1, CHEK1, RAD51D [nucleoplasm]
   stimulator: CCNK:CDK12:CDK12-Phosphorylated Elongation Complex at DNA repair genes [nucleoplasm]
   rate = species_6797602^10 / (k_activator_modifierspeciesreference_6797712_positiveregulator_6797602^10 + species_6797602^10) * k_forcat_reaction_6797712 * species_6797615
   Reactome R-HSA-6797712, PMID 25561469, PMID 25429106, PMID 25712099, PMID 22012619, PMID 24662513, PMID 24554720
   CDK12-mediated phosphorylation of the C-terminal domain (CTD) of the RNA polymerase II (RNA Pol II) subunit POLR2A (Rpb1) positively regulates transcription and, hence, expression of a set of DNA repair genes that encode long primary transcripts. CDK12, in complex with the TP53-regulated CCNK (cyclin K), phosphorylates POLR2A that was pre-phosphorylated by the CDK9-containing complex P-TEFb. CDK12-mediated phosphorylation of POLR2A is thought to increase the processivity of the RNA Pol II, enabling efficient transcription of long DNA repair genes (Blazek et al. 2011, Cheng et al. 2012, Bosken et al. 2014, Bartkowiak and Greenleaf 2015). CDK12 was shown to colocalize with the RNA Pol II complex at FANCD2, FANCI, ATM, CHEK1, MDC1, RAD51D and ATR gene loci (Ekumi et al. 2015) and to be necess
16. TP53 stimulates DDB2 expression: DDB2 Gene [nucleoplasm] => DDB2 [nucleoplasm]
   stimulator: p-S15,S20-TP53 Tetramer:DDB2 Gene [nucleoplasm]
   rate = species_6806601^10 / (k_activator_modifierspeciesreference_6806423_positiveregulator_6806601^10 + species_6806601^10) * k_forcat_reaction_6806423 * species_6806606
   Reactome R-HSA-6806423, PMID 11971958
   TP53 (p53) stimulates transcription of the DDB2 gene, involved in nucleotide excision repair, by binding to the p53 response element in the 5'UTR-encoding region of the DDB2 gene (Tan and Chu 2002).
17. TP53 stimulates FANCC expression: FANCC Gene [nucleoplasm] => FANCC [nucleoplasm]
   stimulator: p-S15,S20-TP53 Tetramer:FANCC Gene [nucleoplasm]
   rate = species_6806590^10 / (k_activator_modifierspeciesreference_6806425_positiveregulator_6806590^10 + species_6806590^10) * k_forcat_reaction_6806425 * species_6806593
   Reactome R-HSA-6806425, PMID 9063748
   TP53 (p53) stimulates transcription of the FANCC (Fanconi anemia group C) gene, involved in the Fanconi anemia pathway that repairs DNA interstrand crosslinks, by binding to the p53 response element in the FANCC promoter (Liebetrau et al. 1997).
18. Degredate the output species of the pathway: species_6797094: CCNK:CDK13 [nucleoplasm] => (nothing)
   rate = scale_parameter * k_output_species_6797094 * species_6797094
19. Degredate the output species of the pathway: species_53491: DDB2 [nucleoplasm] => (nothing)
   rate = scale_parameter * k_output_species_53491 * species_53491
20. Degredate the output species of the pathway: species_912495: MLH1 [nucleoplasm] => (nothing)
   rate = scale_parameter * k_output_species_912495 * species_912495
21. Degredate the output species of the pathway: species_5357527: PMS2 [nucleoplasm] => (nothing)
   rate = scale_parameter * k_output_species_5357527 * species_5357527
22. Degredate the output species of the pathway: species_113582: ADP [nucleoplasm] => (nothing)
   rate = scale_parameter * k_output_species_113582 * species_113582
23. Degredate the output species of the pathway: species_6797713: BRCA1, ATR, FANCD2, FANCI, ATM, MDC1, CHEK1, RAD51D [nucleoplasm] => (nothing)
   rate = scale_parameter * k_output_species_6797713 * species_6797713
24. Degredate the output species of the pathway: species_5357525: MSH2 [nucleoplasm] => (nothing)
   rate = scale_parameter * k_output_species_5357525 * species_5357525
25. Degredate the output species of the pathway: species_419530: FANCC [nucleoplasm] => (nothing)
   rate = scale_parameter * k_output_species_419530 * species_419530
26. Create input species of the pathway: species_6797615: (nothing) => DNA repair genes regulated by CDK12 [nucleoplasm]
   rate = scale_parameter * k_input_species_6797615
27. Create input species of the pathway: species_3222171: (nothing) => p-S15,S20-TP53 Tetramer [nucleoplasm]
   rate = scale_parameter * k_input_species_3222171
28. Create input species of the pathway: species_6797611: (nothing) => Elongation Complex at DNA Repair Genes [nucleoplasm]
   rate = scale_parameter * k_input_species_6797611
29. Create input species of the pathway: species_6797012: (nothing) => CDK12 [nucleoplasm]
   rate = scale_parameter * k_input_species_6797012
30. Create input species of the pathway: species_6796652: (nothing) => CCNK Gene [nucleoplasm]
   rate = scale_parameter * k_input_species_6796652
31. Create input species of the pathway: species_29358: (nothing) => ATP [nucleoplasm]
   rate = scale_parameter * k_input_species_29358
32. Create input species of the pathway: species_6797014: (nothing) => CDK13 [nucleoplasm]
   rate = scale_parameter * k_input_species_6797014
33. Create input species of the pathway: species_6806560: (nothing) => AP-1 [nucleoplasm]
   rate = scale_parameter * k_input_species_6806560
34. Create input species of the pathway: species_6806585: (nothing) => MLH1 Gene [nucleoplasm]
   rate = scale_parameter * k_input_species_6806585
35. Create input species of the pathway: species_6806576: (nothing) => PMS2 Gene [nucleoplasm]
   rate = scale_parameter * k_input_species_6806576
36. Create input species of the pathway: species_6806593: (nothing) => FANCC Gene [nucleoplasm]
   rate = scale_parameter * k_input_species_6806593
37. Create input species of the pathway: species_6806564: (nothing) => MSH2 Gene [nucleoplasm]
   rate = scale_parameter * k_input_species_6806564
38. Create input species of the pathway: species_6806606: (nothing) => DDB2 Gene [nucleoplasm]
   rate = scale_parameter * k_input_species_6806606

Rules and equations
- d(get_time)/dt = 1
- d(avg_species_6806606)/dt = (species_6806606 - avg_species_6806606) / (get_time + 1e-06)
- d(avg_species_6806584)/dt = (species_6806584 - avg_species_6806584) / (get_time + 1e-06)
- d(avg_species_6797614)/dt = (species_6797614 - avg_species_6797614) / (get_time + 1e-06)
- d(avg_species_6806574)/dt = (species_6806574 - avg_species_6806574) / (get_time + 1e-06)
- d(avg_species_6806593)/dt = (species_6806593 - avg_species_6806593) / (get_time + 1e-06)
- d(avg_species_6806576)/dt = (species_6806576 - avg_species_6806576) / (get_time + 1e-06)
- d(avg_species_6806560)/dt = (species_6806560 - avg_species_6806560) / (get_time + 1e-06)
- d(avg_species_6806564)/dt = (species_6806564 - avg_species_6806564) / (get_time + 1e-06)
- d(avg_species_6806565)/dt = (species_6806565 - avg_species_6806565) / (get_time + 1e-06)
- d(avg_species_6806585)/dt = (species_6806585 - avg_species_6806585) / (get_time + 1e-06)
- d(avg_species_6796619)/dt = (species_6796619 - avg_species_6796619) / (get_time + 1e-06)
- d(avg_species_6797014)/dt = (species_6797014 - avg_species_6797014) / (get_time + 1e-06)
- d(avg_species_6796652)/dt = (species_6796652 - avg_species_6796652) / (get_time + 1e-06)
- d(avg_species_6797095)/dt = (species_6797095 - avg_species_6797095) / (get_time + 1e-06)
- d(avg_species_6806601)/dt = (species_6806601 - avg_species_6806601) / (get_time + 1e-06)
- d(avg_species_6797602)/dt = (species_6797602 - avg_species_6797602) / (get_time + 1e-06)
- d(avg_species_6797012)/dt = (species_6797012 - avg_species_6797012) / (get_time + 1e-06)
- d(avg_species_6797611)/dt = (species_6797611 - avg_species_6797611) / (get_time + 1e-06)
- d(avg_species_29358)/dt = (species_29358 - avg_species_29358) / (get_time + 1e-06)
- d(avg_species_6797615)/dt = (species_6797615 - avg_species_6797615) / (get_time + 1e-06)
- d(avg_species_6806590)/dt = (species_6806590 - avg_species_6806590) / (get_time + 1e-06)
- d(avg_species_3222171)/dt = (species_3222171 - avg_species_3222171) / (get_time + 1e-06)
- d(avg_species_6796650)/dt = (species_6796650 - avg_species_6796650) / (get_time + 1e-06)
- d(avg_species_6797094)/dt = (species_6797094 - avg_species_6797094) / (get_time + 1e-06)
- d(avg_species_53491)/dt = (species_53491 - avg_species_53491) / (get_time + 1e-06)
- d(avg_species_912495)/dt = (species_912495 - avg_species_912495) / (get_time + 1e-06)
- d(avg_species_5357527)/dt = (species_5357527 - avg_species_5357527) / (get_time + 1e-06)
- d(avg_species_113582)/dt = (species_113582 - avg_species_113582) / (get_time + 1e-06)
- d(avg_species_6797713)/dt = (species_6797713 - avg_species_6797713) / (get_time + 1e-06)
- d(avg_species_5357525)/dt = (species_5357525 - avg_species_5357525) / (get_time + 1e-06)
- d(avg_species_419530)/dt = (species_419530 - avg_species_419530) / (get_time + 1e-06)

Parameters
scale_parameter = 1; k_output_species_6797094 = 1; k_output_species_53491 = 1; k_output_species_912495 = 1; k_output_species_5357527 = 1; k_output_species_113582 = 1; k_output_species_6797713 = 1; k_output_species_5357525 = 1; k_output_species_419530 = 1; k_input_species_6797615 = 1e-07; k_input_species_3222171 = 1e-07; k_input_species_6797611 = 1e-07
k_input_species_6797012 = 1e-07; k_input_species_6796652 = 1e-07; k_input_species_29358 = 1e-07; k_input_species_6797014 = 1e-07; k_input_species_6806560 = 1e-07; k_input_species_6806585 = 1e-07; k_input_species_6806576 = 1e-07; k_input_species_6806593 = 1e-07; k_input_species_6806564 = 1e-07; k_input_species_6806606 = 1e-07; k_forcat_reaction_6806392 = 1; k_activator_modifierspeciesreference_6806392_positiveregulator_6806584 = 1
k_forcat_reaction_6797606 = 1; k_activator_modifierspeciesreference_6797606_catalyst_6797614 = 1; k_forcat_reaction_6806405 = 1; k_activator_modifierspeciesreference_6806405_positiveregulator_6806574 = 1; k_forcat_reaction_6806408 = 1; k_forcat_reaction_6806417 = 1; k_forcat_reaction_6806394 = 1; k_activator_modifierspeciesreference_6806394_positiveregulator_6806565 = 1; k_forcat_reaction_6796647 = 1; k_activator_modifierspeciesreference_6796647_positiveregulator_6796650 = 1; k_forcat_reaction_6806413 = 1; k_forcat_reaction_6797100 = 1
k_forcat_reaction_6806412 = 1; k_forcat_reaction_6796649 = 1; k_forcat_reaction_6797090 = 1; k_forcat_reaction_6797616 = 1; k_forcat_reaction_6806419 = 1; k_forcat_reaction_6797712 = 1; k_activator_modifierspeciesreference_6797712_positiveregulator_6797602 = 1; k_forcat_reaction_6806423 = 1; k_activator_modifierspeciesreference_6806423_positiveregulator_6806601 = 1; k_forcat_reaction_6806425 = 1; k_activator_modifierspeciesreference_6806425_positiveregulator_6806590 = 1; get_time (Auxiliary variable used in place of time due to naming restrictions) = 0